RHEA:34895: selenite(out) + ATP + H2O = selenite(in) + ADP + phosphate + H(+)

Participants:
- selenite [selenite(2−)] (outside): CHEBI:18212; formula O3Se, charge -2; SMILES O=[Se]([O-])[O-]
- ATP [ATP(4−)]: CHEBI:30616; formula C10H12N5O13P3, charge -4; SMILES Nc1ncnc2c1ncn2[C@@H]1O[C@H](COP(=O)([O-])OP(=O)([O-])OP(=O)([O-])[O-])[C@@H](O)[C@H]1O
- H2O [water]: CHEBI:15377; formula H2O, charge 0; SMILES O
- selenite [selenite(2−)] (inside): CHEBI:18212; formula O3Se, charge -2; SMILES O=[Se]([O-])[O-]
- ADP [ADP(3−)]: CHEBI:456216; formula C10H12N5O10P2, charge -3; SMILES Nc1ncnc2c1ncn2[C@@H]1O[C@H](COP(=O)([O-])OP(=O)([O-])[O-])[C@@H](O)[C@H]1O
- phosphate [hydrogenphosphate]: CHEBI:43474; formula HO4P, charge -2; SMILES O=P([O-])([O-])O
- H(+) [hydron]: CHEBI:15378; formula H, charge 1; SMILES [H+]
Reaction SMILES (left to right): O=[Se]([O-])[O-].NC1=NC=NC2=C1N=CN2[C@@H]1O[C@H](COP(=O)([O-])OP(=O)([O-])OP(=O)([O-])[O-])[C@@H](O)[C@H]1O.[H]O[H]>>O=[Se]([O-])[O-].NC1=NC=NC2=C1N=CN2[C@@H]1O[C@H](COP(=O)([O-])OP(=O)([O-])[O-])[C@@H](O)[C@H]1O.O=P([O-])([O-])O.[H+]
Status: approved, transport across a membrane, chemically balanced.
Cross-references: EcoCyc TRANS-RXN0-479; MetaCyc TRANS-RXN0-479

Literature: PMID:9850565, PMID:21301930
